MNXR195612: 2-Amino-4-hydroxy-6-(erythro-1,2,3-trihydroxypropyl) dihydropteridine triphosphate 7,8-8,9-dihydrolase Folate biosynthesis

Reaction: 7,8-dihydroneopterin 3'-triphosphate (MNXM1369355) + 4 H(+) (MNXM1) + H2O (WATER) = 2,5-Diamino-6-(5'-triphosphoryl-3',4'-trihydroxy-2'-oxopentyl)-amino-4-oxopyrimidine (MNXM4269)
Mass and charge balanced.
EC numbers: 3.5.4.16 (GTP cyclohydrolase I)

The same reaction in each source database:
- BiGG r0708 (2-Amino-4-hydroxy-6-(erythro-1,2,3-trihydroxypropyl) dihydropteridine triphosphate 7,8-8,9-dihydrolase Folate biosynthesis): 2,5-Diamino-6-(5-triphosphoryl-3,4-trihydroxy-2-oxopentyl)- amino-4-oxopyrimidine = 2-Amino-4-hydroxy-6-(erythro-1,2,3-trihydroxypropyl)dihydropteridine triphosphate + 4 H+ + H2O H2O
- KEGG R04639 (2-amino-4-hydroxy-6-(erythro-1,2,3-trihydroxypropyl) dihydropteridine triphosphate hydrolase): 7,8-Dihydroneopterin 3'-triphosphate + H2O <=> 2,5-Diamino-6-(5'-triphosphoryl-3',4'-trihydroxy-2'-oxopentyl)-amino-4-oxopyrimidine
- VMH r0708: Water + 7,8-dihydroneopterin 3-triphosphate(4-) => 2,5-Diamino-6-(5-triphosphoryl-3,4-trihydroxy-2-oxopentyl)- amino-4-oxopyrimidine
- VMH r0709: Water + 7,8-dihydroneopterin 3-triphosphate(4-) => 2,5-Diamino-6-(5-triphosphoryl-3,4-trihydroxy-2-oxopentyl)- amino-4-oxopyrimidine
